# WAK3
Organism: Arabidopsis thaliana
Protein name: Wall-associated receptor kinase 3

Ligands in cell-cell communication lists:
- ANN5 (Annexin D5): listed by PlantPhoneDB; from orthologs
- ARF2-A (ADP-ribosylation factor 2-A): listed by PlantPhoneDB; from orthologs
- ARFA1D: listed by PlantPhoneDB; from orthologs
- AT1G13230: listed by PlantPhoneDB; from orthologs
- AT1G23410: listed by PlantPhoneDB; from orthologs
- AT2G36170: listed by PlantPhoneDB; from orthologs
- AT3G27980: listed by PlantPhoneDB; from STRING
- ATGSTF13: listed by PlantPhoneDB; from orthologs
- CLE26 (CLAVATA3/ESR (CLE)-related protein 26): listed by PlantPhoneDB; from IntAct; from BIOGRID
- CLE3 (CLAVATA3/ESR (CLE)-related protein 3): listed by PlantPhoneDB; from IntAct; from BIOGRID
- DRT100 (DNA damage-repair/toleration protein DRT100): listed by PlantPhoneDB; from orthologs
- EXPA24 (Expansin-A24): listed by PlantPhoneDB; from STRING
- FLR1 (Leucine-rich repeat protein FLOR 1): listed by PlantPhoneDB; from orthologs
- GP ALPHA 1: listed by PlantPhoneDB; from orthologs
- GRP-3: listed by PlantPhoneDB; from IntAct; from BIOGRID
- GSTF10 (Glutathione S-transferase F10): listed by PlantPhoneDB; from orthologs
- GSTF11 (Glutathione S-transferase F11): listed by PlantPhoneDB; from orthologs
- GSTF12 (Glutathione S-transferase F12): listed by PlantPhoneDB; from orthologs
- GSTF14 (Glutathione S-transferase F14): listed by PlantPhoneDB; from orthologs
- GSTF2 (Glutathione S-transferase F2): listed by PlantPhoneDB; from orthologs
- GSTF3 (Glutathione S-transferase F3): listed by PlantPhoneDB; from orthologs
- GSTF4 (Glutathione S-transferase F4): listed by PlantPhoneDB; from orthologs
- GSTF5 (Glutathione S-transferase F5): listed by PlantPhoneDB; from orthologs
- GSTF6 (Glutathione S-transferase F6): listed by PlantPhoneDB; from orthologs
- GSTF7 (Glutathione S-transferase F7): listed by PlantPhoneDB; from orthologs
- GSTF8 (Glutathione S-transferase F8, chloroplastic): listed by PlantPhoneDB; from orthologs
- GSTF9 (Glutathione S-transferase F9): listed by PlantPhoneDB; from orthologs
- HSP81-2: listed by PlantPhoneDB; from orthologs
- HSP81-3: listed by PlantPhoneDB; from orthologs
- HSP90.1: listed by PlantPhoneDB; from orthologs
- Hsp81.4: listed by PlantPhoneDB; from orthologs
- IRX15 (Protein IRREGULAR XYLEM 15): listed by PlantPhoneDB; from IntAct
- PGIP1 (Polygalacturonase inhibitor 1): listed by PlantPhoneDB; from orthologs
- PGIP2 (Polygalacturonase inhibitor 2): listed by PlantPhoneDB; from orthologs
- RLP16 (Putative receptor-like protein 16): listed by PlantPhoneDB; from orthologs
- RLP2 (Receptor-like protein 2): listed by PlantPhoneDB; from orthologs
- RLP29 (Receptor like protein 29): listed by PlantPhoneDB; from orthologs
- RLP3 (Receptor-like protein 3): listed by PlantPhoneDB; from orthologs
- RLP36 (Receptor-like protein 36): listed by PlantPhoneDB; from orthologs
- RLP43 (Receptor-like protein 43): listed by PlantPhoneDB; from orthologs
- SHD: listed by PlantPhoneDB; from orthologs
- TMM (Protein TOO MANY MOUTHS): listed by PlantPhoneDB; from orthologs
- UBQ1: listed by PlantPhoneDB; from orthologs
- UBQ10 (Polyubiquitin 10): listed by PlantPhoneDB; from orthologs
- UBQ11 (Polyubiquitin 11): listed by PlantPhoneDB; from orthologs
- UBQ14 (Polyubiquitin 14): listed by PlantPhoneDB; from orthologs
- UBQ3 (Polyubiquitin 3): listed by PlantPhoneDB; from orthologs
- UBQ5: listed by PlantPhoneDB; from orthologs
- UBQ6: listed by PlantPhoneDB; from orthologs
- UBQ9 (Polyubiquitin 9): listed by PlantPhoneDB; from orthologs